Regulon: Rv0273c regulon
Species: Mycobacterium tuberculosis H37Rv
Database: Abasy Atlas
Regulator gene: transcriptional regulator

Activated targets (2):
- Rv0029, hypothetical protein: weak evidence
- Rv0273c, transcriptional regulator: weak evidence

Repressed targets (2):
- Rv0274, hypothetical protein: weak evidence
- proX, glycine betaine/carnitine/choline/L-proline ABC transporter substrate-binding lipoprotein ProX: weak evidence

Targets with no stated sign (28):
- Rv3619c, ESAT-6 like protein EsxV: weak evidence
- rsmG, rRNA small subunit methyltransferase G: weak evidence
- Rv0213c, methyltransferase: weak evidence
- Rv1265, hypothetical protein: weak evidence
- Rv1037c, ESAT-6 like protein EsxI: weak evidence
- fabD, malonyl CoA-acyl carrier protein transacylase: weak evidence
- Rv2366c, transmembrane protein: weak evidence
- Rv0958, magnesium chelatase: weak evidence
- Rv0955, integral membrane protein: weak evidence
- PE_PGRS7, PE-PGRS family protein PE_PGRS7: weak evidence
- fadD29, long-chain-fatty-acid--AMP ligase FadD29: weak evidence
- Rv1546, hypothetical protein: weak evidence
- gmhA, phosphoheptose isomerase: weak evidence
- PE26, PE family protein PE26: weak evidence
- ctpI, cation-transporter ATPase I: weak evidence
- Rv3740c, diacyglycerol O-acyltransferase: weak evidence
- fadE26, acyl-CoA dehydrogenase FadE26: weak evidence
- Rv3760, membrane protein: weak evidence
- whiB3, redox-responsive transcriptional regulator WhiB3: weak evidence
- malQ, 4-alpha-glucanotransferase: weak evidence
- ppe58, PPE family protein PPE58: weak evidence
- ftsE, cell division ATP-binding protein FtsE: weak evidence
- Rv3403c, hypothetical protein: weak evidence
- aao, D-amino acid oxidase: weak evidence
- eccB5, ESX-5 type VII secretion system protein EccB5: weak evidence
- Rv0579, hypothetical protein: weak evidence
- nadR, transcriptional regulator NadR: weak evidence
- ldtB, L,D-transpeptidase LdtB: weak evidence
